Target: COMMD6
Organism: Homo sapiens
Identifier: Q7Z4G1
Protein name: COMM domain-containing protein 6

Regulation collected from pathway and interaction resources:
Binding partners, no direction known: CCDC22 [HINT, IntAct; PMID 23563313, 26496610, 33961781, 35271311, 37172566, 38459129]; CCDC93 [HINT, IntAct; PMID 25355947, 26496610, 33961781, 35271311, 37172566]; COMMD1 [HINT, HPRD, HuRI, IntAct, Lit-BM-17; PMID 15799966, 16573520, 23563313, 33961781, 35271311, 37172566, 38459129, 25416956, 32296183]; COMMD9 [HINT, HuRI, IntAct; PMID 33961781, 35271311, 37172566, 38459129, 32296183]

Intercellular roles and location: intracellular